CFAP47 (Homo sapiens): relations recorded in Comparative Toxicogenomics Database

CFAP47 is affected by (+)-catechin [PMID 24763279]; S-(1,2-dichlorovinyl)-L-cysteine [PMID 35811015]; aflatoxin B1 [PMID 27153756]; benzo[a]pyrene [PMID 27901495]; copper(II) sulfate [PMID 19549813]; lead(0) [PMID 19921347]; lipopolysaccharide [PMID 35811015]; paracetamol [PMID 22230336]; silicon dioxide [PMID 25895662]; triclosan [PMID 30510588]; valproic acid [PMID 29154799].